Recon3D: genome-scale metabolic model of Homo sapiens (version 3.01)
The file attaches 20 equations to neighbouring reactions; they are shown with the reactions that they have in BiGG.

The model has 13543 reactions, 8399 metabolites and 3696 genes. Metabolites by compartment: cytosol 3346, extracellular space 1646, mitochondrion 966, endoplasmic reticulum 955, peroxisome 514, lysosome 453, Golgi apparatus 335, nucleus 182, mitochondrial intermembrane space 2.

Subsystems (reactions, genes):
- Transport, extracellular: 2851, 317
- Exchange/demand reaction: 1972, 40
- Fatty acid oxidation: 1146, 94
- Drug metabolism: 573, 55
- Transport, mitochondrial: 530, 61
- Miscellaneous: 374, 1054
- Transport, endoplasmic reticular: 364, 29
- Fatty acid synthesis: 340, 70
- Cholesterol metabolism: 321, 37
- Glycerophospholipid metabolism: 316, 164
- Eicosanoid metabolism: 284, 97
- Peptide metabolism: 242, 0
- Bile acid synthesis: 232, 58
- Transport, lysosomal: 208, 36
- Transport, peroxisomal: 182, 26
- Nucleotide interconversion: 178, 118
- Tyrosine metabolism: 151, 72
- Sphingolipid metabolism: 141, 127
- Xenobiotics metabolism: 137, 91
- Arachidonic acid metabolism: 135, 85
- Steroid metabolism: 116, 61
- Transport, golgi apparatus: 116, 28
- Glycosphingolipid metabolism: 115, 58
- N-glycan synthesis: 108, 36
- Vitamin A metabolism: 107, 75
- Transport, nuclear: 92, 54
- Inositol phosphate metabolism: 90, 105
- Androgen and estrogen synthesis and metabolism: 85, 51
- Tryptophan metabolism: 77, 77
- Keratan sulfate degradation: 76, 11
- Urea cycle: 69, 26
- Folate metabolism: 62, 18
- Phosphatidylinositol phosphate metabolism: 60, 40
- Keratan sulfate synthesis: 59, 21
- Methionine and cysteine metabolism: 55, 41
- Valine, leucine, and isoleucine metabolism: 52, 43
- Arginine and proline metabolism: 51, 37
- R group synthesis: 50, 0
- Phenylalanine metabolism: 50, 36
- Glycine, serine, alanine, and threonine metabolism: 49, 30
- Blood group synthesis: 48, 13
- Starch and sucrose metabolism: 48, 31
- Glycolysis/gluconeogenesis: 45, 81
- Chondroitin synthesis: 45, 41
- Vitamin E metabolism: 45, 34
- Pentose phosphate pathway: 44, 26
- Chondroitin sulfate degradation: 44, 10
- Lysine metabolism: 42, 52
- Purine catabolism: 42, 33
- Vitamin D metabolism: 35, 6
- Pyrimidine catabolism: 35, 29
- Pyruvate metabolism: 35, 42
- Leukotriene metabolism: 35, 64
- Aminosugar metabolism: 34, 31
- Linoleate metabolism: 33, 58
- NAD metabolism: 32, 35
- Tetrahydrobiopterin metabolism: 28, 19
- Fructose and mannose metabolism: 28, 36
- Heparan sulfate degradation: 27, 6
- Ubiquinone synthesis: 24, 10
- Heme synthesis: 24, 13
- Pyrimidine synthesis: 24, 22
- Protein assembly: 24, 1
- Selenoamino acid metabolism: 22, 27
- Aminoacyl-tRNA biosynthesis: 21, 39
- Citric acid cycle: 20, 28
- CoA synthesis: 20, 11
- Histidine metabolism: 19, 37
- Propanoate metabolism: 18, 50
- O-glycan metabolism: 18, 24
- Glutamate metabolism: 18, 21
- N-glycan degradation: 16, 15
- Alanine and aspartate metabolism: 16, 15
- Glutathione metabolism: 16, 25
- Vitamin C metabolism: 16, 13
- N-glycan metabolism: 16, 17
- Cytochrome metabolism: 15, 16
- Purine synthesis: 15, 9
- Glyoxylate and dicarboxylate metabolism: 15, 30
- Galactose metabolism: 15, 21
- Beta-Alanine metabolism: 14, 22
- Triacylglycerol synthesis: 14, 29
- Biotin metabolism: 12, 2
- Dietary fiber binding: 12, 0
- Vitamin B6 metabolism: 11, 4
- Oxidative phosphorylation: 10, 101
- Vitamin B2 metabolism: 9, 10
- Limonene and pinene degradation: 9, 15
- ROS detoxification: 9, 4
- Lipoate metabolism: 9, 4
- Protein modification: 9, 207
- Taurine and hypotaurine metabolism: 8, 6
- C5-branched dibasic acid metabolism: 8, 3
- Protein degradation: 8, 18
- Thiamine metabolism: 7, 5
- CoA catabolism: 6, 11
- Squalene and cholesterol synthesis: 6, 7
- Nucleotide metabolism: 6, 69
- Butanoate metabolism: 5, 11
- Alkaloid synthesis: 5, 5
- Hyaluronan metabolism: 5, 7
- Nucleotide sugar metabolism: 5, 2
- Heme degradation: 4, 5
- Vitamin B12 metabolism: 3, 1
- D-alanine metabolism: 3, 3
- Nucleotide salvage pathway: 3, 2
- Triglycerides formation: 3, 0
- Stilbene, coumarine and lignin synthesis: 2, 2
- Hippurate metabolism: 2, 0
- Protein formation: 2, 0
- Vitamin K metabolism: 1, 1

Biomass reaction Generic Human Biomass Reaction: 20.6508 Water [cytosol] + 20.7045 Adenosine Triphosphate [cytosol] + 0.385872 L-Glutamate [cytosol] + 0.352607 L-Aspartate [cytosol] + 0.036117 Guanosine-5'-Triphosphate [cytosol] + 0.505626 L-Alanine [cytosol] + 0.279425 L-Asparagine [cytosol] + 0.046571 L-Cysteine [cytosol] + 0.325996 L-Glutamine [cytosol] + 0.538891 Glycine [cytosol] + 0.392525 L-Serine [cytosol] + 0.31269 L-Threonine [cytosol] + 0.592114 L-Lysine [cytosol] + 0.35926 L-Arginine [cytosol] + 0.153018 L-Methionine [cytosol] + 0.023315 1-Phosphatidyl-1D-Myo-Inositol [cytosol] + 0.039036 Cytidine-5'-Triphosphate [cytosol] + 0.154463 Phosphatidylcholine [cytosol] + 0.055374 Phosphatidylethanolamine [cytosol] + 0.020401 Cholesterol [cytosol] + 0.002914 Phosphatidylglycerol [cytosol] + 0.011658 Cardiolipin [cytosol] + 0.009898 Deoxyguanosine-5'-Triphosphate [nucleus] + 0.009442 Deoxycytidine-5'-Triphosphate [nucleus] + 0.013183 Deoxyadenosine Triphosphate [nucleus] + 0.053446 Uridine-5'-TrIphosphate [cytosol] + 0.013091 Deoxythymidine-5'-Triphosphate [nucleus] + 0.275194 D-Glucose 6-Phosphate [cytosol] + 0.126406 L-Histidine [cytosol] + 0.159671 L-Tyrosine [cytosol] + 0.286078 L-Isoleucine [cytosol] + 0.545544 L-Leucine [cytosol] + 0.013306 L-Tryptophan [cytosol] + 0.259466 L-Phenylalanine [cytosol] + 0.412484 L-Proline [cytosol] + 0.005829 Phosphatidylserine [cytosol] + 0.017486 Sphingomyelin [cytosol] + 0.352607 L-Valine [cytosol] => 20.6508 Proton [cytosol] + 20.6508 Adenosine Diphosphate [cytosol] + 20.6508 Orthophosphate [cytosol]

Biomass reaction Biomass maintenance reaction without replication precursors: 20.6508 Water + 20.7045 Adenosine Triphosphate + 0.38587 L-Glutamate + 0.35261 L-Aspartate + 0.036117 Guanosine-5'-Triphosphate + 0.50563 L-Alanine + 0.27942 L-Asparagine + 0.046571 L-Cysteine + 0.326 L-Glutamine + 0.53889 Glycine + 0.39253 L-Serine + 0.31269 L-Threonine + 0.59211 L-Lysine + 0.35926 L-Arginine + 0.15302 L-Methionine + 0.023315 1-Phosphatidyl-1D-Myo-Inositol + 0.039036 Cytidine-5'-Triphosphate + 0.15446 Phosphatidylcholine + 0.055374 Phosphatidylethanolamine + 0.020401 Cholesterol + 0.002914 Phosphatidylglycerol + 0.011658 Cardiolipin + 0.053446 Uridine-5'-TrIphosphate + 0.27519 D-Glucose 6-Phosphate + 0.12641 L-Histidine + 0.15967 L-Tyrosine + 0.28608 L-Isoleucine + 0.54554 L-Leucine + 0.013306 L-Tryptophan + 0.25947 L-Phenylalanine + 0.41248 L-Proline + 0.005829 Phosphatidylserine + 0.017486 Sphingomyelin + 0.35261 L-Valine => 20.6508 Proton + 20.6508 Adenosine Diphosphate + 20.6508 Orthophosphate